SynGO synapse annotation of Actg1
GO-CAM causal activity model. Organism: Rattus norvegicus.
Rationale: Electron microscopy of post-embedding immunogold-labelled Rat cerebellar tissue sections (from P5, P12 and adult) stained with an antibody specific for γ-actin. γ-actin was localized to both the presynapse and postsynapse, but was especially present in the dendritic spines. 9/6/2017 Pim Ticket made under IC flag since inferred form known function of actin and the actin cytoskeleton.. Experimental description: Sprague-Dawley Rats
Gene products: Actg1

Annotated activities:
1. structural constituent of postsynaptic actin cytoskeleton, enabled by Actg1 [PMID 9875357]
   occurs in: cerebellum [PMID 9875357]